Organism: Homo sapiens

Regulation collected from pathway and interaction resources:
E2F4 (Transcription factor E2F4) regulates transcription of [this gene product] [HTRIdb, PAZAR, ReMap, DoRothEA confidence B; PMID 17531812]
Binding partners, no direction known: APP [HINT, InnateDB; PMID 21244100, 21832049]; SIN3A [HINT, IntAct; PMID 20676127, 33961781]; SKIL [NetPath, SPIKE; PMID 18334480]

Intercellular roles and location: intracellular
NetPath pathways: Transforming growth factor beta (TGF-beta) receptor

Target: ING2
Identifier: Q9H160
Protein name: Inhibitor of growth protein 2